Curated chemical-gene interactions, Comparative Toxicogenomics Database
Organism: Rattus norvegicus

The compound results in increased expression of mRNA:
- Ccnb1, Cdk1, Nusap1, Stmn1, Top2a, Ube2c (PMID 22584684)
- Ephx1, Gsta2 (PMID 10190572)

The compound results in increased expression of protein:
- Cyp2b1, Cyp2b2, Cyp2e1, Ephx1, Gsta2 (PMID 10190572)

Compound: diethylthiourea (MeSH C035318)
